# outer membrane lipoprotein
KEGG ortholog K07285
Symbol: slp

Functional classification
* KEGG Orthology (KO) > Not Included in Pathway or Brite > Unclassified: signaling and cellular processes > Structural proteins

Genes in model organisms
* Escherichia coli K-12 MG1655: yeaY, slp

Cross-references
* COG: COG3065

References
* Alexander DM and St John AC. Characterization of the carbon starvation-inducible and stationary phase-inducible gene slp encoding an outer membrane lipoprotein in Escherichia coli. Mol Microbiol 11:1059-71 (1994) PMID:8022277
